MNXR102018: NRPPHRt4 LPAREN 2 RPAREN r

Reaction: 2 Na(+) [side 1] + (R)-noradrenaline [side 1] = 2 Na(+) [side 2] + (R)-noradrenaline [side 2]
Mass and charge balanced. Transport between compartments.

The same reaction in each source database:
- BiGG NRPPHRt4_2_r (NRPPHRt4 LPAREN 2 RPAREN r): 2 Sodium [cytosol] + Norepinephrine [cytosol] = 2 Sodium [extracellular] + Norepinephrine [extracellular]
- VMH NRPPHRt4_2_r: 2 Sodium [extracellular] + Norepinephrine [extracellular] => 2 Sodium [cytosol] + Norepinephrine [cytosol]
